Ketosamine-3-kinase (gene FN3KRP, UniProt Q9HA64, HMDBP09191, locus 17q25.3); also called FN3K-RP, FN3K-related protein, Fructosamine-3-kinase-related protein

Organism: Homo sapiens
Type: enzyme
EC: 2.7.1.172, 2.7.1.-
General function: Carbohydrate transport and metabolism
Specific function: Phosphorylates psicosamines and ribulosamines, but not fructosamines, on the third carbon of the sugar moiety. Protein- bound psicosamine 3-phosphates and ribulosamine 3-phosphates are unstable and decompose under physiological conditions. Thus phosphorylation leads to deglycation
Domains: Fructosamin_kin (PF03881)

Associated metabolites
Fructosamine

References
PMID 14702039, PMID 15489334, PMID 19369195, PMID 11230166, PMID 14633848, PMID 15137908